STK11IP (serine/threonine kinase 11 interacting protein)
Signalling relations curated in SPIKE. Organism: Homo sapiens.

Interacts with: CEP70 (Y2H) [PMID 19060904]; STK11 (IP) [PMID 16189514]; SMAD4 (IP) [PMID 16189514]; C16orf82 (Y2H) [PMID 16189514]